Caption: a) Projections from the ventral subiculum (VS) to the NAcc and VP normally provide tonic inhibition of firing of ventral tegmental area dopamine neurons. b) However, when the VS is activated by glutamate injection, or is overactive as in schizophrenia, this leads to disinhibition of the VP-to-VTA pathway, allowing more VTA dopamine neurons to fire in response to pedunculopontine tegmental nucleus (PPTg) input. This ultimately increases burst firing in the VTA. This over-responsivity in VTA neurons may lend inappropriate salience to stimuli that would otherwise be irrelevant, a process that may underlie the development of psychotic delusions and ideas of reference.
Paper: Emerging, Reemerging, and Forgotten Brain Areas of the Reward Circuit: Notes from the 2010 Motivational and Neural Networks Conference. Vincent B. McGinty, et al. Behav Brain Res. ;225(1):348-357. PMC3445023, F2
Pathway figure: a) Projections from the ventral subiculum (VS) to the NAcc and VP normally provide tonic inhibition of firing of ventral tegmental area dopamine neurons
